Text mining of the figure suggests these Homo sapiens genes: LFNG, IFNG, SI

Caption: Cell-cell coupling in the somitogenesis clock. (a) Representation of the intercellular coupling achieved by Delta/Notch communication and the feedback loop underlying the generation of lfng oscillations in the chick embryo. The Delta ligand binds Notch receptor on adjacent cells activating the Notch signaling cascade. Notch intracellular domain (NCID) is released and translocated into the nucleus, where it activates the transcription of hairy1, hairy2, and lfng (black arrows). Lfng protein modifies Notch making it less sensitive to activation by Delta (red arrows). This effect is transient due to the short life of lfng. Oscillations are thus generated by alternation between activation of lfng expression and repression of Notch by lfng []. (b) Molecular clock synchronization through intercellular coupling occurs during somitogenesis: cyclic expression in the individual cell is synchronized by cell-cell coupling mediated by the Notch signaling pathway (black spiral). This intrinsic mechanism ensures robust oscillations (blue spiral) and rapid recovery following external perturbations []. S0 represents the forming somite and SI and SII represent the two most recent formed somites.
Paper: Timing Embryo Segmentation: Dynamics and Regulatory Mechanisms of the Vertebrate Segmentation Clock. Tatiana P. Resende, et al. Biomed Res Int. 2014;2014:718683. PMC4033425, F3
Pathway figure: Cell-cell coupling in the somitogenesis clock
